Cisplatin
Drosophila melanogaster, Comparative Toxicogenomics Database, MeSH D002945

Cisplatin results in increased expression of protein:
- Decay (PMID 21514385)

Interactions in context:
- ATOX1 gene mutant form results in decreased susceptibility to Cisplatin (PMID 21465178)
